MNXR132477: reaction in the MetaNetX namespace

Reaction: naloxone + Receptor = Receptor-ligand complex
Not balanced or not checked.
Compounds:
- naloxone (MNXM1107978; chebi:7459), C19H21NO4, charge 0, SMILES C=CCN1CC[C@]23C4=C5O[C@H]2C(=O)CC[C@@]3(O)[C@H]1CC4=CC=C5O
- Receptor (MNXM162865; sabiorkM:29034)
- Receptor-ligand complex (MNXM162321; sabiorkM:29033)

The same reaction in each source database:
- SABIO-RK 13937: Naloxone + Receptor = Receptor-ligand complex
